B3GALT4 (UDP-Gal:betaGlcNAc beta 1,3-galactosyltransferase, polypeptide 4)
Signalling relations curated in SPIKE. Organism: Homo sapiens.

Interacts with: DDX19B (IP) [PMID 16169070]